Drug: Dihydrotachysterol (JAN/USP/INN)
KEGG drug D00299
Also called: Hytakerol (TN)

Properties:
  Formula: C28H46O
  Exact mass: 398.3549
  Mol weight: 398.66

Efficacy:
  Antihypoparathyroidism, Vitamin D receptor agonist

Targets:
  NR1I1 (VDR)

Pathways of the targets:
  Endocrine and other factor-regulated calcium reabsorption (hsa04961)
  Mineral absorption (hsa04978)

Class:
  Gastrointestinal agent
  DG01607  Vitamin D derivatives

Classification:
  Anatomical Therapeutic Chemical (ATC) classification > A ALIMENTARY TRACT AND METABOLISM > A11 VITAMINS > A11C VITAMIN A AND D, INCL. COMBINATIONS OF THE TWO > A11CC Vitamin D and analogues > A11CC02 Dihydrotachysterol
  Drug groups > Gastrointestinal agent > DG01607  Vitamin D derivatives
  Target-based classification of drugs > Nuclear receptors > Thyroid hormone like receptors > Vitamin D3 like receptor > NR1I1 (VDR)

Comment:
  vitamin D analog
  Same as: C06957
  ATC code: A11CC02

Cross-references:
  CAS: 67-96-9
  PubChem: 7847365
  LigandBox: D00299
  NIKKAJI: J1.415J
